Ligand: ibutamoren
Type: synthetic organic

Targets:
- ghrelin receptor [GHSR] (agonist, full agonist; pEC50 8.6-9.7; human; Calcium release, IP3 accumulation.; PMID 15905359, 10427162)
- ghrelin receptor [GHSR] (agonist, full agonist; pKi 9.3; human; PMID 10427162)